Pentose phosphate pathway in Synechococcus sp. (strain CC9311)

Class: Carbohydrate degradation

Sub-pathway: D-ribose 5-phosphate from D-ribulose 5-phosphate (non-oxidative stage)
Step 1 of 1: Ribose-5-phosphate isomerase A, gene rpiA (sync_2363), UniProt Q0I7L2, EC 5.3.1.6
  aldehydo-D-ribose 5-phosphate = D-ribulose 5-phosphate [RHEA:14657]
  Evidence for the pathway: by sequence model
